DDX24
Type: protein
Organism: Homo sapiens
Identifier: Q9GZR7
Protein name: ATP-dependent RNA helicase DDX24

Curated causal relations that act on it:
- MDM2 (E3 ubiquitin-protein ligase Mdm2) up-regulates the activity of DDX24 by polyubiquitination.
  Evidence (PMID 24980433; Homo sapiens, HCT-116 cell): MDM2 mediates nonproteolytic polyubiquitylation of the DEAD-Box RNA helicase DDX24. Unexpectedly, however, the polyubiquitylation of DDX24 did not elicit its proteasomal degradation but rather promoted its association with preribosomal ribonucleoprotein (pre-rRNP) processing complexes that are required for the early steps of pre-rRNA processing.